EC 2.7.1.67: 1-phosphatidylinositol 4-kinase (BRENDA) (part 5 of 7)
Reaction: ATP + 1-phosphatidyl-1D-myo-inositol = ADP + 1-phosphatidyl-1D-myo-inositol 4-phosphate
IC50 in Plasmodium falciparum: 0.000215 mM for 3-[8-(1H-pyrazol-4-yl)-1,5-naphthyridin-2-yl]benzenesulfonamide (pH and temperature not specified in the publication) [Kandepedu 2018]; 0.000238 mM for 3-[8-(pyridin-3-yl)-1,5-naphthyridin-2-yl]benzenesulfonamide (pH and temperature not specified in the publication) [Kandepedu 2018]; 0.000265 mM for 3-[8-[4-(trifluoromethyl)phenyl]-1,5-naphthyridin-2-yl]benzenesulfonamide (pH and temperature not specified in the publication) [Kandepedu 2018]; 0.000277 mM for 3-[8-(1H-pyrazol-4-yl)-1,5-naphthyridin-2-yl]benzenesulfonamide (pH and temperature not specified in the publication) [Kandepedu 2018]; 0.000284 mM for 5-[8-(pyridin-4-yl)-1,5-naphthyridin-2-yl]pyridine-3-sulfonamide (pH and temperature not specified in the publication) [Kandepedu 2018]; 0.000355 mM for 5-[8-[4-(trifluoromethoxy)phenyl]-1,5-naphthyridin-2-yl]pyridine-3-sulfonamide (pH and temperature not specified in the publication) [Kandepedu 2018]; 0.000377 mM for 5-[8-(pyridin-4-yl)-1,5-naphthyridin-2-yl]pyridine-3-sulfonamide (pH and temperature not specified in the publication) [Kandepedu 2018]; 0.000412 mM for N-(2-hydroxyethyl)-3-[8-[4-(trifluoromethoxy)phenyl]-1,5-naphthyridin-2-yl]benzene-1-sulfonamide (pH and temperature not specified in the publication) [Kandepedu 2018]; 0.000424 mM for 5-[8-(4-cyanophenyl)-1,5-naphthyridin-2-yl]pyridine-3-sulfonamide (pH and temperature not specified in the publication) [Kandepedu 2018]; 0.000437 mM for 3-[8-(4-methylpiperazin-1-yl)-1,5-naphthyridin-2-yl]benzenesulfonamide (pH and temperature not specified in the publication) [Kandepedu 2018]; 0.000457 mM for N-(2-hydroxyethyl)-3-[8-[4-(trifluoromethoxy)phenyl]-1,5-naphthyridin-2-yl]benzene-1-sulfonamide (pH and temperature not specified in the publication) [Kandepedu 2018]; 0.000496 mM for N-[3-(methylsulfonyl)phenyl]-8-(pyridin-4-yl)-1,5-naphthyridin-2-amine (pH and temperature not specified in the publication) [Kandepedu 2018]; 0.000543 mM for 5-[8-(1H-pyrazol-4-yl)-1,5-naphthyridin-2-yl]pyridine-3-sulfonamide (pH and temperature not specified in the publication) [Kandepedu 2018]; 0.000708 mM for N-(3-aminopropyl)-3-[8-(pyridin-4-yl)-1,5-naphthyridin-2-yl]benzene-1-sulfonamide (pH and temperature not specified in the publication) [Kandepedu 2018]; 0.000719 mM for 3-(8-phenyl-1,5-naphthyridin-2-yl)benzenesulfonamide (pH and temperature not specified in the publication) [Kandepedu 2018]; 0.000727 mM for 3-[8-(4-methylpiperazin-1-yl)-1,5-naphthyridin-2-yl]benzenesulfonamide (pH and temperature not specified in the publication) [Kandepedu 2018]
IC50 in Plasmodium falciparum: 0.000728 mM for 3-[8-(4-benzylpiperazin-1-yl)-1,5-naphthyridin-2-yl]benzene-1-sulfonamide (pH and temperature not specified in the publication) [Kandepedu 2018]; 0.000745 mM for 3-[8-(pyridin-4-yl)-1,5-naphthyridin-2-yl]benzamide (pH and temperature not specified in the publication) [Kandepedu 2018]; 0.00091 mM for 2-[3-(methylsulfonyl)phenyl]-8-(piperazin-1-yl)-1,5-naphthyridine (pH and temperature not specified in the publication) [Kandepedu 2018]; 0.000935 mM for 3-[8-(pyridin-4-yl)-1,5-naphthyridin-2-yl]aniline (pH and temperature not specified in the publication) [Kandepedu 2018]; 0.001 mM for 2-(4-methylpiperazin-1-yl)-8-(pyridin-4-yl)-1,5-naphthyridine (IC50 above 0.001 mM, pH and temperature not specified in the publication) [Kandepedu 2018]; 0.001 mM for 8-(pyridin-4-yl)-2-[5-(trifluoromethyl)pyridin-3-yl]-1,5-naphthyridine (IC50 above 0.001 mM, pH and temperature not specified in the publication) [Kandepedu 2018]; 0.001 mM for N,N-dimethyl-8-(pyridin-4-yl)-1,5-naphthyridin-2-amine (IC50 above 0.001 mM, pH and temperature not specified in the publication) [Kandepedu 2018]; 0.001 mM for N-cyclopropyl-8-(pyridin-4-yl)-1,5-naphthyridin-2-amine (IC50 above 0.001 mM, pH and temperature not specified in the publication) [Kandepedu 2018]; 0.001015 mM for N-[(2S)-1-hydroxypropan-2-yl]-3-[8-(pyridin-4-yl)-1,5-naphthyridin-2-yl]benzenesulfonamide (pH and temperature not specified in the publication) [Kandepedu 2018]; 0.00136 mM for N-[2-(piperidin-1-yl)ethyl]-3-[8-(pyridin-4-yl)-1,5-naphthyridin-2-yl]benzamide (pH and temperature not specified in the publication) [Kandepedu 2018]; 0.001432 mM for 2-[3-(piperidine-1-sulfonyl)phenyl]-8-(pyridin-4-yl)-1,5-naphthyridine (pH and temperature not specified in the publication) [Kandepedu 2018]; 0.001484 mM for 8-(pyridin-4-yl)-2-[3-(pyrrolidin-1-ylsulfonyl)phenyl]-1,5-naphthyridine (pH and temperature not specified in the publication) [Kandepedu 2018]; 0.001755 mM for 2-fluoro-5-[8-(pyridin-4-yl)-1,5-naphthyridin-2-yl]benzamide (pH and temperature not specified in the publication) [Kandepedu 2018]; 0.002623 mM for N-[2-(dimethylamino)ethyl]-3-[8-(pyridin-4-yl)-1,5-naphthyridin-2-yl]benzamide (pH and temperature not specified in the publication) [Kandepedu 2018]; 0.003668 mM for 2-[3-(benzylsulfanyl)phenyl]-8-(pyridin-4-yl)-1,5-naphthyridine (pH and temperature not specified in the publication) [Kandepedu 2018]; 0.005 mM for 2-[8-(pyridin-4-yl)-1,5-naphthyridin-2-yl]benzenesulfonamide (IC50 above 0.005 mM, pH and temperature not specified in the publication) [Kandepedu 2018]
IC50 in Plasmodium falciparum: 0.005 mM for 4-fluoro-3-[8-(pyridin-4-yl)-1,5-naphthyridin-2-yl]benzamide (IC50 above 0.005 mM, pH and temperature not specified in the publication) [Kandepedu 2018]; 0.005 mM for 4-[8-(pyridin-4-yl)-1,5-naphthyridin-2-yl]benzenesulfonamide (IC50 above 0.005 mM, pH and temperature not specified in the publication) [Kandepedu 2018]; 0.005 mM for N-[8-(pyridin-4-yl)-1,5-naphthyridin-2-yl]methanesulfonamide (IC50 above 0.005 mM, pH and temperature not specified in the publication) [Kandepedu 2018]; 0.00618 mM for N-(3-hydroxypropyl)-4-[8-(pyridin-4-yl)-1,5-naphthyridin-2-yl]benzenesulfonamide (pH and temperature not specified in the publication) [Kandepedu 2018]
KM in Plasmodium falciparum: 0.0791 mM for ATP (at pH 7.4 and 37°C) [Sternberg 2020]
Variants in Plasmodium falciparum: H1484Y (the mutant shows reduced activity compared to the wild type enzyme) [Sternberg 2020]; S1320L (the mutant shows reduced activity compared to the wild type enzyme) [Sternberg 2020]; Y1356F (the mutant shows reduced activity compared to the wild type enzyme) [Sternberg 2020]
Subunits in Plasmodium falciparum: x * 40000, SDS-PAGE [Sternberg 2020]
Cloning in Plasmodium falciparum: expressed in Pichia pastoris [Sternberg 2020]
Purification in Plasmodium falciparum: HIS-Select nickel affinity gel chromatography [Sternberg 2020]
Names used in Plasmodium falciparum: phosphatidylinositol 4-kinase [Fienberg 2020]; PI4K [Fienberg 2020, Kandepedu 2018]; phosphatidylinositol 4-kinase IIIbeta [Sternberg 2020]; PI4KIIIbeta [Sternberg 2020]; phosphatidylinositol-4-kinase [Kandepedu 2018]

Protein in Rattus norvegicus: studied in [Colodzin 1965, Kai 1966, Cooper 1976, Collins 1983, Lundberg 1985, Del Vecchio 1991, Yamakawa 1988, Heilmeyer 2003, Fernandis 1998, Zhao 2001, Guo 2003, Verghese 1999, Haynes 2005, Naveen 2005, Kakuk 2006, Ishihara 2006, Wu 2006, Jung 2011]
Natural substrates and products in Rattus norvegicus: ATP + 1-phosphatidyl-1D-myo-inositol -> ADP + 1-phosphatidyl-1D-myo-inositol 4-phosphate (phosphatidylinositol 4-kinase is a component of glucose transporter-containing vesicles. It may play a role in defining the fusogenic properties necessary to mediate membrane movement between the glucose transporter vesicles, plasma membranes and micosomes) [Del Vecchio 1991]; ATP + 1-phosphatidyl-1D-myo-inositol -> ADP + 1-phosphatidyl-1D-myo-inositol 4-phosphate (PI4K92 is a key enzyme regulating Golgi disintegration/reorganization during mitosis probably via phosphorylation by cyclin-dependent kinases on well-defined sites. PI4K55 is involved in the production of second messengers, diacylglycerol and inositol 1,4,5-triphosphate at the plasma membrane, moreover, in the endocytotic pathway in the cytoplasm) [Heilmeyer 2003]; ATP + 1-phosphatidyl-1D-myo-inositol -> ADP + 1-phosphatidyl-1D-myo-inositol 4-phosphate (the enzyme is an integral component of the early signal transduction machinery during T-cell activation by concanavalin A and is actively regulated by protein tyrosine phosphorylation-dephosphorylation) [Fernandis 1998]; ATP + 1-phosphatidyl-1D-myo-inositol -> ADP + 1-phosphatidyl-1D-myo-inositol 4-phosphate [Zhao 2001]; ATP + 1-phosphatidyl-1D-myo-inositol -> ADP + 1-phosphatidyl-1D-myo-inositol 4-phosphate (generation of 1-phosphatidyl-1D-myo-inositol 4-phosphate by the enzyme on synaptic vesicles may be the first step in the resynthesis of phosphatidylinositol 4,5-bisphosphate) [Guo 2003]; ATP + 1-phosphatidyl-1D-myo-inositol -> ADP + 1-phosphatidyl-1D-myo-inositol 4-phosphate (neuronal calcium sensor-1 and the GTPase ARF1 are localized to the Golgi complex and regulate phosphatidylinositol 4-kinase IIIbeta. Spatial and temporal control of phosphatidylinositol 4-phosphate levels through activation of phosphatidylinositol 4-kinase IIIbeta is important for the recruitment of trafficking complexes to the trans-Golgi network and vesicular traffic from this organelle) [Haynes 2005]; ATP + 1-phosphatidyl-1D-myo-inositol -> ADP + 1-phosphatidyl-1D-myo-inositol 4-phosphate (integral componant of FcepsilonRI mediated signal transduction mechanism) [Naveen 2005]
Substrates and products in Rattus norvegicus: ATP + 1-phosphatidyl-1D-myo-inositol -> ADP + 1-phosphatidyl-1D-myo-inositol 4-phosphate [Colodzin 1965, Kai 1966, Cooper 1976, Collins 1983, Lundberg 1985, Del Vecchio 1991, Yamakawa 1988, Heilmeyer 2003, Fernandis 1998, Guo 2003, Verghese 1999, Haynes 2005, Naveen 2005, Kakuk 2006]; GTP + 1-phosphatidyl-1D-myo-inositol -> GDP + 1-phosphatidyl-1D-myo-inositol 4-phosphate (no activity) [Yamakawa 1988]
Cofactors in Rattus norvegicus: ATP [Kakuk 2006]
Metals and ions in Rattus norvegicus: Mg2+ (Mg2+ or Mn2+ required. Mg2+ at 15 mM gives maximal activity with 5 mM ATP) [Colodzin 1965]; Mn2+ (Mg2+ or Mn2+ required) [Colodzin 1965]; Mg2+ (enzyme is activated by Mn2+ or Mg2+) [Kai 1966]; Mn2+ (enzyme is activated by Mg2+ or Mn2+) [Kai 1966]; Mn2+ (the enzyme is dependent on Mg2+) [Cooper 1976]; Mg2+ (optimal activity in presence of at least 20 mM MgCl2) [Collins 1983]; Mg2+ (preferred divalent cation, maximal activity at 15 mM) [Lundberg 1985]; Mn2+ (can only partially replace Mg2+. Activity at 2 mM or 5 mM is approximately 40% of the activity at 15 mM mM MgCl2) [Lundberg 1985]; Mg2+ (the enzyme requires 5-20 mM Mg2+ or 1-2 mM Mn2+) [Yamakawa 1988]; Mn2+ (the enzyme requires 5-20 mM Mg2+ or 1-2 mM Mn2+) [Yamakawa 1988]; Mg2+ (10-12 mM, effective divalent cation activator) [Verghese 1999]; Mn2+ (can not substitute for Mg2+ in activation) [Verghese 1999]
Activators (+) in Rattus norvegicus: inosithin (at low concentrations) [Colodzin 1965]; 2-mercaptoethanol (enhances activity) [Kai 1966]; 3-Mercaptopropionic acid (enhances activity) [Kai 1966]; cetyltrimethyl ammonium bromide (weak stimulation) [Kai 1966]; Cutsum (stimulates) [Kai 1966]; EDTA (2 mM, marked stimulation, even in presence of 30 mM Mg2+) [Kai 1966]; GSH (enhances activity) [Kai 1966]; activity of the enzyme is dependent on SH groups [Kai 1966]; sodium deoxycholate (stimulates) [Kai 1966]; sodium taurocholate (weak stimulation) [Kai 1966]; Triton X-100 (stimulates) [Kai 1966, Verghese 1999]; Tween-20 (weak stimulation) [Kai 1966]; Triton X-100 (0.4% stimulates 2fold) [Collins 1983]; Triton X-100 (maximal activity at 0.2% w/v) [Del Vecchio 1991]; Triton X-100 (0.1-1.0% w/v, stimulates) [Yamakawa 1988]; spermine (stimulates) [Verghese 1999]; FcepsilonRI (ross-linking activates type II phosphatidylinositol 4-kinase) [Naveen 2005]
Inhibitors (-) in Rattus norvegicus: Ca2+ [Colodzin 1965, Kai 1966, Verghese 1999]; inosithin (a commercial preparation of ethanol-insoluble phospholipids from soybean; at high concentration) [Colodzin 1965]; iodoacetate (0.1 mM, complete loss of activity) [Colodzin 1965]; NaF (60 mM, 73% inhibition) [Colodzin 1965]; NEM (0.1 mM, complete loss of activity) [Colodzin 1965]; PCMB (0.1 mM, complete loss of activity) [Colodzin 1965]; Cu2+ (0.25 mM CuCl2, complete inhibition) [Kai 1966]; F- [Kai 1966]; K+ [Kai 1966]; Na+ [Kai 1966]; NaF (70% inhibition at 1 mM, complete inhibition at 10 mM) [Kai 1966]; ATP (above 4 mM) [Cooper 1976]; cetyltrimethylammonium bromide [Cooper 1976]; Cutsum (above 2% v/v) [Cooper 1976]; sodium deoxycholate [Cooper 1976]; Triton X-100 [Cooper 1976, Lundberg 1985]; Ca2+ (1 mM) [Collins 1983]; La3+ (0.2 mM, 78% inhibition) [Collins 1983]; phosphatidic acid (slight) [Collins 1983]; Triton X-100 (above 0.4% w/v) [Collins 1983]; adenosine [Del Vecchio 1991, Verghese 1999]; ADP (0.5 mM, 77.4% inhibition) [Yamakawa 1988]; AMP (0.5 mM, 70.8% inhibition) [Yamakawa 1988]; cAMP (0.5 mM, 10.8% inhibition) [Yamakawa 1988]; CDP (0.5 mM, 72.8% inhibition) [Yamakawa 1988]; CTP (0.5 mM, 38% inhibition) [Yamakawa 1988]; GTP [Yamakawa 1988]; quercetin (1 mM, 36% inhibition) [Yamakawa 1988]; SDS (0.05%, complete) [Yamakawa 1988]; UTP (0.5 mM, 69% inhibition) [Yamakawa 1988]; amyloid beta protein 2-42 (10 nM) [Wu 2006]; amyloid beta protein 25-35 (10 nM, 78% residual activity) [Wu 2006]; not affected by amyloid beta protein 20-29 and amyloid beta protein 31-35 alone, but both proteins are able to recover amyloid beta protein 25-35- or amyloid beta protein 2-42-induced inhibition at 0.1-5 nM [Wu 2006]
Ki in Rattus norvegicus: 0.02-0.03 mM for adenosine [Del Vecchio 1991]; 0.018 mM for adenosine [Verghese 1999]
KM in Rattus norvegicus: 0.13 mM for ATP (pH 7.5, 30°C, in presence of at least 20 mM MgCl2) [Collins 1983]; 0.115 mM for phosphatidylinositol (pH 7.4, 30°C) [Yamakawa 1988]; 0.15 mM for ATP (pH 7.4, 30°C) [Yamakawa 1988]; 0.022 mM for phosphatidylinositol [Verghese 1999]; 0.05 mM for ATP [Verghese 1999]
Specific activity in Rattus norvegicus: 0.143 µmol/min/mg [Yamakawa 1988]; 0.05994 µmol/min/mg [Verghese 1999]
Function in Rattus norvegicus: molecular chaperone Hsp90 is no binding partner of isozyme PI4KIIalpha, although also PI4KIIalpha contains an Hsp90 interaction site, which most likely resides in the N-terminal lobe of the catalytic domain, but PI4KIIalpha apparently does not require stabilization by Hsp90 binding because it associates strongly with membranes, even in the absence of palmitoylation [Jung 2011]
Localisation in Rattus norvegicus: microsome [Colodzin 1965]; lysosomal membrane [Collins 1983]; lysosome (membrane) [Collins 1983]; no or minimal activity can be ascribed to mitochondria, lysosomes, Golgi membranes or endoplasmic reticulum [Lundberg 1985]; plasma membrane [Lundberg 1985, Del Vecchio 1991, Wu 2006]; transport vesicle (glucose-transporter) [Del Vecchio 1991]; membrane (bound to) [Yamakawa 1988]; cytoplasm (neuronal cells) [Heilmeyer 2003]; membrane (PI4K230 is distributed evenly on membranes that are ultra structurally cisterns of the rough endoplasmic reticulum, outer membranes of mitochondria, multivesicular bodies and are in close vicinity of synaptic contacts) [Heilmeyer 2003]; nucleolus (enzyme PI4K230) [Heilmeyer 2003]; nucleus (enzyme form PI4K92) [Heilmeyer 2003]; membrane [Zhao 2001]; nucleolus [Kakuk 2006]; vesicle (exocytotic vesicle) [Ishihara 2006]; membrane (isozyme PI4KIIalpha exists almost exclusively as a constitutively active integral membrane protein because of its palmitoylation) [Jung 2011]
Source tissue in Rattus norvegicus: brain [Colodzin 1965, Kai 1966, Yamakawa 1988, Heilmeyer 2003, Zhao 2001, Kakuk 2006, Wu 2006]; heart [Colodzin 1965]; kidney [Colodzin 1965]; liver [Colodzin 1965, Collins 1983, Lundberg 1985]; lung [Colodzin 1965]; spleen [Colodzin 1965, Verghese 1999]; kidney (cortex) [Cooper 1976]; renal cortex [Cooper 1976]; adipocyte [Del Vecchio 1991]; neuron [Heilmeyer 2003]; lymphocyte (spleen) [Fernandis 1998, Verghese 1999]; lymphocyte (type II enzyme) [Fernandis 1998]; spleen (lymphocyte) [Fernandis 1998, Verghese 1999]; brain (the type IIalpha enzyme is concentrated both at the synapse and in the region of the Golgi complex in neuronal perikarya) [Guo 2003]; PC-12 cell [Haynes 2005]; RBL-2H3 cell (basophilic leukemia cell) [Naveen 2005]; B-50 cell [Kakuk 2006]; neuroblastoma cell [Kakuk 2006]; spinal cord [Kakuk 2006]; leukemia cell [Ishihara 2006]; RBL-2H3 cell [Ishihara 2006]
Post-translational modification in Rattus norvegicus: phosphoprotein (the enzyme is an integral component of the early signal transduction machinery during T-cell activation by concanavalin A and is actively regulated by protein tyrosine phosphorylation-dephosphorylation) [Fernandis 1998]; lipoprotein (isozyme PI4KIIalpha exists almost exclusively as a constitutively active integral membrane protein because of its palmitoylation) [Jung 2011]
Subunits in Rattus norvegicus: monomer (1 * 76000, SDS-PAGE) [Yamakawa 1988]; x * 55000, SDS-PAGE [Verghese 1999]
Molecular weight in Rattus norvegicus: 76000 Da (1 * 76000, SDS-PAGE) [Yamakawa 1988]; 80000 Da (gel filtration) [Yamakawa 1988]; 55000 Da (x * 55000, SDS-PAGE) [Verghese 1999]
pH optimum in Rattus norvegicus: 8.3 [Colodzin 1965]; 7.7 [Cooper 1976]; 7-9 [Collins 1983]; 6.5-8 (activity in presence of 0.25% Triton X-100) [Lundberg 1985]; 7.4 (broad) [Yamakawa 1988]
pH range in Rattus norvegicus: 6.3-8.7 (pH 6.3: about 50% of maximal activity, pH 8.7: about 80% of maximal activity) [Colodzin 1965]; 7.3-9 (pH 7.3: about 75% of maximal activity, pH 9.0: about 95% of maximal activity) [Cooper 1976]; 5.3-9 (pH 5.3: about 80% of maximal activity, pH 8.6: about 60% of maximal activity) [Lundberg 1985]
Storage in Rattus norvegicus: -20°C, 6 months, 50% loss of activity [Colodzin 1965]; -20°C, brain homogenate in 0.32 M sucrose, stable for up to 6 d [Kai 1966]
Cloning in Rattus norvegicus: expressed in Escherichia coli strain DH5alpha [Wu 2006]
Purification in Rattus norvegicus: enzyme type IIalpha [Guo 2003]; type II enzyme [Verghese 1999]
Names used in Rattus norvegicus: phosphatidylinositol 4-kinase beta [Haynes 2005]; phosphatidylinositol 4-kinase IIIbeta [Haynes 2005]; type II phosphatidylinositol 4-kinase [Naveen 2005, Wu 2006, Jung 2011]; PI4K230 [Kakuk 2006]; type III alpha phosphatidylinositol 4-kinase [Kakuk 2006]; phosphatidylinositol 4-kinase type IIalpha [Ishihara 2006]; PI4KIIalpha [Ishihara 2006, Jung 2011]; PI4KII [Wu 2006]

Protein in Bos taurus: studied in [Moritz 1992, Li 1989, Husebye 1988, Endemann 1987, Porter 1988, Saltiel 1987, Husebye 1990, Heilmeyer 2003, Zhao 2000, Zhao 2001, Etkovitz 2007]
Natural substrates and products in Bos taurus: ATP + 1-phosphatidyl-1D-myo-inositol -> ADP + 1-phosphatidyl-1D-myo-inositol 4-phosphate (PI4K92 is a key enzyme regulating Golgi disintegration/reorganization during mitosis probably via phosphorylation by cyclin-dependent kinases on well-defined sites. PI4K55 is involved in the production of second messengers, diacylglycerol and inositol 1,4,5-triphosphate at the plasma membrane, moreover, in the endocytotic pathway in the cytoplasm) [Heilmeyer 2003]; ATP + 1-phosphatidyl-1D-myo-inositol -> ADP + 1-phosphatidyl-1D-myo-inositol 4-phosphate (phosphorylation of phosphatidylinositol at the D-4 position is an essential step in the biosynthesis of phosphatidylinositolpolyphosphates) [Zhao 2001]
Substrates and products in Bos taurus: 2'-dATP + 1-phosphatidyl-1D-myo-inositol -> 2'-dADP + 1-phosphatidyl-1D-myo-inositol 4-phosphate [Moritz 1992]; ATP + 1-phosphatidyl-1D-myo-inositol -> ADP + 1-phosphatidyl-1D-myo-inositol 4-phosphate [Moritz 1992, Li 1989, Husebye 1988, Endemann 1987, Porter 1988, Saltiel 1987, Husebye 1990, Heilmeyer 2003, Zhao 2000, Zhao 2001, Etkovitz 2007]; GTP + 1-phosphatidyl-1D-myo-inositol -> GDP + 1-phosphatidyl-1D-myo-inositol 4-phosphate [Moritz 1992]; ADP + 1-phosphatidyl-1D-myo-inositol -> AMP + 1-phosphatidyl-1D-myo-inositol 4-phosphate (12% of the activity with ATP) [Porter 1988]; CTP + 1-phosphatidyl-1D-myo-inositol -> CDP + 1-phosphatidyl-1D-myo-inositol 4-phosphate (10% of the activity with ATP) [Porter 1988]; dATP + 1-phosphatidyl-1D-myo-inositol -> dADP + 1-phosphatidyl-1D-myo-inositol 4-phosphate (104% of the activity with ATP) [Porter 1988]; GTP + 1-phosphatidyl-1D-myo-inositol -> GDP + 1-phosphatidyl-1D-myo-inositol 4-phosphate (5% of the activity with ATP) [Porter 1988]; ITP + 1-phosphatidyl-1D-myo-inositol -> IDP + 1-phosphatidyl-1D-myo-inositol 4-phosphate (11% of the activity with ATP) [Porter 1988]; TTP + 1-phosphatidyl-1D-myo-inositol -> TDP + 1-phosphatidyl-1D-myo-inositol 4-phosphate (3% of the activity with ATP) [Porter 1988]; UTP + 1-phosphatidyl-1D-myo-inositol -> UDP + 1-phosphatidyl-1D-myo-inositol 4-phosphate (18% of the activity with ATP) [Porter 1988]
Cofactors in Bos taurus: ATP [Etkovitz 2007]
Metals and ions in Bos taurus: Mg2+ (divalent cation required, maximal activity at 5-10 mM) [Li 1989]; Mn2+ (optimal concentration for enzyme type I is 1-20 mM, optimal activity for enzyme type II is 0.5 mM) [Li 1989]; Mg2+ (highly dependent on Mg2+, maximal stimulation at 60 mM) [Husebye 1988]; Mg2+ (Km for type 2 kinase is 0.6 mM, Km for type 3 kinase is 2.6 mM) [Endemann 1987]; Mg2+ (activates, maximal activity at 2-10 mM) [Porter 1988]; Mg2+ (stimulates) [Husebye 1990]
Activators (+) in Bos taurus: Triton X-100 (enzyme type I is stimulated at low concentrations, enzyme type II is stimulated by concentrations of Triton up to 1%) [Li 1989]; Triton X-100 (type 2 and type 3 enzyme are maximally active in 0.1-0.5% Triton X-100) [Endemann 1987]; poly(L-lysine) (stimulates) [Husebye 1990]; Trifluoperazine (stimulates activity of the purified enzyme less efficiently than that of the membrane-bound enzyme) [Husebye 1990]; Triton X-100 (optimal activity at about 0.1% w/v) [Husebye 1990]; Triton X-100 (maximal stimulation at 0.1% w/v) [Husebye 1990]; spermine (0.01 mM, 3fold stimulation of activity) [Etkovitz 2007]
Inhibitors (-) in Bos taurus: adenosine (enzyme type I is resistant, enzyme type II is inhibited) [Li 1989]; Mn2+ (above 0.5 mM) [Li 1989]; Triton X-100 (enzyme type I is inhibited at concentrations above 0.2%) [Li 1989]; Ca2+ (reversibly inhibited by free Ca2+ in the nanomolar and low micromolar range, dependening on the concentration of Mg2+) [Husebye 1988]; KCl (slight inhibition) [Husebye 1988]; NaCl (slight inhibition) [Husebye 1988]; adenosine [Endemann 1987, Zhao 2001]; ADP [Endemann 1987]; AMP [Endemann 1987]; phosphatidylcholine (inhibits type 3 kinase more strongly than type 2 kinase) [Endemann 1987]; phosphatidylinositol 4-phosphate [Endemann 1987]; Ca2+ (0.3 mM, 50% inhibition. Increasing Mg2+ concentrations antagonize this inhibition) [Porter 1988]; phosphatidylinositol 4,5-bisphosphate (0.5 mg/ml, 59% inhibition) [Porter 1988]; phosphatidylinositol 4-phosphate (0.5 mg/ml, 42% inhibition) [Porter 1988]; adenosine (IC50: 0.07 mM) [Husebye 1990]; Ca2+ [Husebye 1990]; MES (IC50: 4 mM) [Husebye 1990]; ATP [Zhao 2001]; Wortmannin (type II enzyme is inhibited by low concentrations, type III enzyme requires mM concentrations for inhibition) [Zhao 2001]; Wortmannin (0.01 mM, complete inhibition) [Etkovitz 2007]
Ki in Bos taurus: 0.018 mM for adenosine (room temperature, enzyme type 2) [Endemann 1987]; 0.027 mM for AMP (room temperature, enzyme type 2) [Endemann 1987]; 0.235 mM for phosphatidylinositol 4-phosphate (room temperature) [Endemann 1987]; 0.24 mM for AMP (room temperature, enzyme type 2) [Endemann 1987]; 0.57 mM for ADP (room temperature, enzyme type 3) [Endemann 1987]; 0.774 mM for phosphatidylinositol 4-phosphate (room temperature) [Endemann 1987]; 1.52 mM for adenosine (room temperature, enzyme type 3) [Endemann 1987]; 2.82 mM for AMP (room temperature, enzyme type 3) [Endemann 1987]; 0.045 mM for adenosine (type II enzyme) [Zhao 2001]; 0.088 mM for ATP (type II enzyme) [Zhao 2001]
IC50 in Bos taurus: 0.07 mM for adenosine (IC50: 0.07 mM) [Husebye 1990]; 4 mM for MES (IC50: 4 mM) [Husebye 1990]
KM in Bos taurus: 0.018 mM for ATP (pH 8.3, enzyme type II) [Li 1989]; 0.25 mM for ATP (pH 8.3, enzyme type I) [Li 1989]; 0.044 mM for ATP (in presence of 1 mM MgCl2) [Husebye 1988]; 0.044 mM for ATP (ATP in form of MgATP2-) [Husebye 1988]; 0.062 mM for ATP (in presence of 20 mM MgCl2) [Husebye 1988]; 0.062 mM for ATP (ATP in form of MgATP2-) [Husebye 1988]; 0.017 mM for phosphatidylinositol (room temperature, enzyme type 2) [Endemann 1987]; 0.054 mM for ATP (room temperature, enzyme type 2) [Endemann 1987]; 0.127 mM for phosphatidylinositol (room temperature, enzyme type 3) [Endemann 1987]; 0.742 mM for ATP (room temperature, enzyme type 3) [Endemann 1987]; 0.018 mM for ATP (pH 7.0, 30°C) [Porter 1988]; 0.15 mM for ATP (pH 7.4, 30°C) [Saltiel 1987]; 0.017 mM for phosphatidylinositol (pH 7.0, 25°C) [Husebye 1990]; 0.04 mM for phosphatidylinositol [Husebye 1990]; 0.055 mM for ATP (pH 7.0, 30°C) [Husebye 1990]
Specific activity in Bos taurus: 2.7 µmol/min/mg [Porter 1988]; 0.027 µmol/min/mg [Saltiel 1987]; 0.0051 µmol/min/mg [Husebye 1990]
Localisation in Bos taurus: membrane [Moritz 1992, Saltiel 1987]; chromaffin granule [Husebye 1988, Husebye 1990, Zhao 2001]; membrane (integral membrane protein) [Husebye 1990]; membrane (bound to) [Husebye 1990]; cytoplasm (neuronal cells) [Heilmeyer 2003]; membrane (PI4K230 is distributed evenly on membranes that are ultra structurally cisterns of the rough endoplasmic reticulum, outer membranes of mitochondria, multivesicular bodies and are in close vicinity of synaptic contacts) [Heilmeyer 2003]; nucleolus (enzyme PI4K230) [Heilmeyer 2003]; nucleus (enzyme form PI4K92) [Heilmeyer 2003]; membrane (type II enzyme is almost exclusively found in membrane fraction) [Zhao 2001]
Source tissue in Bos taurus: brain [Moritz 1992, Endemann 1987, Heilmeyer 2003, Zhao 2000, Zhao 2001]; uterus [Li 1989, Porter 1988]; adrenal gland [Husebye 1988]; brain (myelin) [Saltiel 1987]; myelin [Saltiel 1987]; adrenal medulla [Husebye 1990]; neuron [Heilmeyer 2003]; adrenal gland (PI4KII and PI4KIII) [Zhao 2001]; sperm (localized in the principal piece, midpiece and the postacrosomal region) [Etkovitz 2007]
Post-translational modification in Bos taurus: phosphoprotein (enzyme exhibits autophosphorylation that is enhanced by Mn2+ ions. Isolated C-terminal catalytic domain still displays autophosphorylation. Phosphorylation of endogenous or overexpressed PI4Kbeta is also observed in COS-7 cells) [Zhao 2000]
Variants in Bos taurus: creation of a glutathione S-transferase PI4Kbeta fusion protein that is biologically active and phosphorylates phosphatidylinositol in ist 4-position with wortmannin sensitivity and kinetic parameters that are identical to those of purified wild-type enzyme [Zhao 2000]
Subunits in Bos taurus: monomer (1 * 55000, SDS-PAGE) [Porter 1988]; x * 45000, SDS-PAGE [Saltiel 1987]; x * 54305, calculation from nucleotide sequence [Zhao 2001]
Molecular weight in Bos taurus: 80000 Da (enzyme type II, gel filtration) [Li 1989]; 200000 Da (enzyme type I, gel filtration) [Li 1989]; 55000 Da (enzyme type 2, sucrose density gradient centrifugation) [Endemann 1987]; 230000 Da (enzyme type 3, sucrose density gradient centrifugation) [Endemann 1987]; 55000 Da (1 * 55000, SDS-PAGE) [Porter 1988]; 45000 Da (x * 45000, SDS-PAGE) [Saltiel 1987]; 54305 Da (x * 54305, calculation from nucleotide sequence) [Zhao 2001]; 110000 Da (SDS-PAGE) [Etkovitz 2007]
pH optimum in Bos taurus: 6-7 [Porter 1988]; 7 (broad, around) [Husebye 1990]
pH range in Bos taurus: 5-8 (pH 5.0: about 40% of maximal activity, pH 8.0: about 50% of maximal activity) [Porter 1988]
pH stability in Bos taurus: 7-8 (optimal stability of enzyme type I and type II) [Li 1989]
Cloning in Bos taurus: glutathione S-transferase PI4Kbeta fusion protein, expression in Escherichia coli [Zhao 2000]
Purification in Bos taurus: phosphatidylinositol 4-kinase type I and type II [Li 1989]; glutathione S-transferase PI4Kbeta fusion protein [Zhao 2000]; partial [Zhao 2001]
Names used in Bos taurus: PI4-kinase [Etkovitz 2007]; PI4K beta [Etkovitz 2007]; PIKCB [Etkovitz 2007]

References:
[Colodzin 1965] Colodzin, M.; Kennedy, E.P. Biosynthesis of diphosphoinositide in brain (1965), J. Biol. Chem., 240, 3771-3780.
[Kai 1966] Kai, M.; White, G.L.; Hawthorne, J.N. The phosphatidylinositol kinase of rat brain (1966), Biochem. J., 101, 328-337.
[Moritz 1992] Moritz, A.; Westerman, J.; De Graan, P.N.E.; Wirtz, K.W.A. Phosphatidylinositol 4-kinase and phosphatidylinositol-4-phosphate 5-kinase from bovine brain membranes (1992), Methods Enzymol., 209, 202-211.
[Cooper 1976] Cooper, P.H.; Hawthorne, J.N. Phosphatidylinositol kinase and diphosphoinositide kinase of rat kidney cortex: properties and subcellular localization (1976), Biochem. J., 160, 97-105.
[Li 1989] Li, Y.S.; Porter, F.D.; Hoffman, R.M.; Deuel, T.F. Separation and identification of two phosphatidylinositol 4-kinase activities in bovine uterus (1989), Biochem. Biophys. Res. Commun., 160, 202-209.
[Husebye 1988] Husebye, E.S.; Flatmark, T. Phosphatidylinositol kinase of bovine adrenal chromaffin granules: kinetic properties and inhibition by low concentrations of Ca2+ (1988), Biochim. Biophys. Acta, 968, 261-265.
[Endemann 1987] Endemann, G.; Dunn, S.N.; Cantley, L.C. Bovine brain contains two types of phosphatidylinositol kinase (1987), Biochemistry, 26, 6845-6852.
[Porter 1988] Porter, F.D.; Li, Y.S.; Deuel, T.F. Purification and characterization of a phosphatidylinositol 4-kinase from bovine uteri (1988), J. Biol. Chem., 263, 8989-8995.
[Collins 1983] Collins, C.A.; Wells, W.W. Identification of phosphatidylinositol kinase in rat liver lysosomal membranes (1983), J. Biol. Chem., 258, 2130-2134.
[Lundberg 1985] Lundberg, G.A.; Jergil, B.; Sundler, R. Subcellular localization and enzymatic properties of rat liver phosphatidylinositol-4-phosphate kinase (1985), Biochim. Biophys. Acta, 846, 379-387.
[Saltiel 1987] Saltiel, A.R.; Fox, J.A.; Sherline, P.; Sahyoun, N.; Cuatrecasas, P. Purification of phosphatidylinositol kinase from bovine brain myelin (1987), Biochem. J., 241, 759-763.
[Del Vecchio 1991] Del Vecchio, R.L.; Pilch, P.F. Phosphatidylinositol 4-kinase is a component of glucose transporter (GLUT 4)-containing vesicles (1991), J. Biol. Chem., 266, 13278-13283.
[Husebye 1990] Husebye, E.S.; Letcher, A.J.; Lander, D.J.; Flatmark, T. Purification and kinetic properties of a membrane-bound phosphatidylinositol kinase of the bovine adrenal medulla (1990), Biochim. Biophys. Acta, 1042, 330-337.
[Yamakawa 1988] Yamakawa, A.; Takenawa, T. Purification and characterization of membrane-bound phosphatidylinositol kinase from rat brain (1988), J. Biol. Chem., 263, 17555-17560.
[Heilmeyer 2003] Heilmeyer, L.Jr.; Vereb, G.Jr.; Vereb, G.; Kakuk, A.; Szivak, I. Mammalian phosphatidylinositol 4-kinases (2003), IUBMB Life, 55, 59-65.
[Fernandis 1998] Fernandis, A.Z.; Subrahmanyam, G. Concanavalin A modulates tyrosine phosphorylation and activation of a type II phosphatidylinositol 4-kinase in rat splenic lymphocytes (1998), Mol. Immunol., 35, 935-941.
[Zhao 2000] Zhao, X.H.; Bondeva, T.; Balla, T. Characterization of recombinant phosphatidylinositol 4-kinase beta reveals auto- and heterophosphorylation of the enzyme (2000), J. Biol. Chem., 275, 14642-14648.
[Zhao 2001] Zhao, X.; Varnai, P.; Tuymetova, G.; Balla, A.; Toth, Z.E.; Oker-Blom, C.; Roder, J.; Jeromin, A.; Balla, T. Interaction of neuronal calcium sensor-1 (NCS-1) with phosphatidylinositol 4-kinase b stimulates lipid kinase activity and affects membrane trafficking in COS-7 cells (2001), J. Biol. Chem., 276, 40183-40189.
[Guo 2003] Guo, J.; Wenk, M.R.; Pellegrini, L.; Onofri, F.; Benfenati, F.; De Camilli, P. Phosphatidylinositol 4-kinase type IIalpha is responsible for the phosphatidylinositol 4-kinase activity associated with synaptic vesicles (2003), Proc. Natl. Acad. Sci. USA, 100, 3995-4000.
[Verghese 1999] Verghese, M.; Fernandis, A.Z.; Subrahmanyam, G. Purification and characterization of a type II phosphatidylinositol 4-kinase from rat spleen and comparison with a PtdIns 4-kinase from lymphocytes (1999), Indian J. Biochem. Biophys., 36, 1-9.
[Haynes 2005] Haynes, L.P.; Thomas, G.M.; Burgoyne, R.D. Interaction of neuronal calcium sensor-1 and ADP-ribosylation factor 1 allows bidirectional control of phosphatidylinositol 4-kinase beta and trans-Golgi network-plasma membrane traffic (2005), J. Biol. Chem., 280, 6047-6054.
[Naveen 2005] Naveen, B.; Shankar, B.S.; Subrahmanyam, G. FcepsilonRI cross-linking activates a type II phosphatidylinositol 4-kinase in RBL 2H3 cells (2005), Mol. Immunol., 42, 1541-1549.
[Etkovitz 2007] Etkovitz, N.; Rubinstein, S.; Daniel, L.; Breitbart, H. Role of PI3-kinase and PI4-kinase in actin polymerization during bovine sperm capacitation (2007), Biol. Reprod., 77, 263-273.
[Kakuk 2006] Kakuk, A.; Friedlaender, E.; Vereb, G.; Kasa, A.; Balla, A.; Balla, T.; Heilmeyer, L.M.; Gergely, P.; Vereb, G. Nucleolar localization of phosphatidylinositol 4-kinase PI4K230 in various mammalian cells (2006), Cytometry A, 69, 1174-1183.
[Ishihara 2006] Ishihara, Y.; Furuno, T.; Nakanishi, M. The role of phosphatidylinositol 4-kinase type IIalpha in degranulation of RBL-2H3 cells (2006), Inflamm. Res., 55, 465-468.
[Wu 2006] Wu, B.; Kitagawa, K.; Liu, B.; Zhang, N.Y.; Xiong, Z.M.; Inagaki, C. Attenuation of amyloid beta (Abeta)-induced inhibition of phosphatidylinositol 4-kinase activity by Abeta fragments, Abeta20-29 and Abeta31-35 (2006), Neurosci. Lett., 396, 148-152.
[Jung 2011] Jung, G.; Barylko, B.; Lu, D.; Shu, H.; Yin, H.; Albanesi, J.P. Stabilization of phosphatidylinositol 4-kinase type IIbeta by interaction with Hsp90 (2011), J. Biol. Chem., 286, 12775-12784.
[Fienberg 2020] Fienberg, S.; Eyermann, C.J.; Arendse, L.; Basarab, G.S.; McPhail, J.; Burke, J.E.; Chibale, K. Structural Basis for Inhibitor Potency and Selectivity of Plasmodium falciparum Phosphatidylinositol 4-kinase Inhibitors (2020), ACS Infect. Dis., 6, 3048-3063 .
[Sternberg 2020] Sternberg, A.R.; Roepe, P.D. Heterologous expression, purification, and functional analysis of the Plasmodium falciparum phosphatidylinositol 4-kinase IIIbeta (2020), Biochemistry, 59, 2494-2506 .
[Kandepedu 2018] Kandepedu, N.; Gonzalez Cabrera, D.; Eedubilli, S.; Taylor, D.; Brunschwig, C.; Gibhard, L.; Njoroge, M.; Lawrence, N.; Paquet, T.; Eyermann, C.J.; Spangenberg, T.; Basarab, G.S.; Street, L.J.; Chibale, K. Identification, characterization, and optimization of 2,8-disubstituted-1,5-naphthyridines as novel Plasmodium falciparum phosphatidylinositol-4-kinase inhibitors with in vivo efficacy in a humanized mouse model of malaria (2018), J. Med. Chem., 61, 5692-5703 .